MNXR147417: 2-dehydro-3-deoxy-L-pentonate glycolaldehyde-lyase (pyruvate-forming)

Reaction: pyruvate (MNXM23) + glycolaldehyde (MNXM734590) = 2-dehydro-3-deoxy-L-arabinonate (MNXM727326)
Mass and charge balanced.
Compounds:
- pyruvate (MNXM23; chebi:15361), C3H3O3, charge -1, SMILES CC(=O)C(=O)[O-]
- glycolaldehyde (MNXM734590; chebi:17071), C2H4O2, charge 0, SMILES O=CCO
- 2-dehydro-3-deoxy-L-arabinonate (MNXM727326; chebi:35173), C5H7O5, charge -1, SMILES O=C([O-])C(=O)C[C@@H](O)CO
EC numbers: 4.1.2.18 (2-dehydro-3-deoxy-L-pentonate aldolase)

The same reaction in each source database:
- KEGG R01784 (2-dehydro-3-deoxy-L-pentonate glycolaldehyde-lyase (pyruvate-forming)): 2-Dehydro-3-deoxy-L-arabinonate <=> Pyruvate + Glycolaldehyde
- MetaCyc 4.1.2.18-RXN: 2-dehydro-3-deoxy-L-pentonate <=> glycolaldehyde + pyruvate
- Rhea 18545: 2-dehydro-3-deoxy-L-arabinonate = glycolaldehyde + pyruvate
- ModelSEED rxn18927 (2-dehydro-3-deoxy-L-pentonate aldolase; 2-dehydro-3-deoxy-L-pentonate glycolaldehyde-lyase; 2-dehydro-3-deoxy-L-pentonate glycolaldehyde-lyase (pyruvate-forming); 2-keto-3-deoxy-D-xylonate aldolase; 2-keto-3-deoxy-L-arabonate aldolase; 2-keto-3-deoxy-L-pentonate aldolase; 3-deoxy-D-pentulosonic acid aldolase; 4.1.2.18-RXN.c): 2-dehydro-3-deoxy-L-arabinonate = Pyruvate + Glycolaldehyde
